Pentose phosphate pathway in Photobacterium profundum (strain SS9)

Class: Carbohydrate degradation

Sub-pathway: D-ribose 5-phosphate from D-ribulose 5-phosphate (non-oxidative stage)
Step 1 of 1: Ribose-5-phosphate isomerase A, gene rpiA (PBPRA3122), UniProt Q6LMP0, EC 5.3.1.6
  aldehydo-D-ribose 5-phosphate = D-ribulose 5-phosphate [RHEA:14657]
  Evidence for the pathway: by sequence model

Sub-pathway: D-glyceraldehyde 3-phosphate and beta-D-fructose 6-phosphate from D-ribose 5-phosphate and D-xylulose 5-phosphate (non-oxidative stage)
Step 2 of 3: Transaldolase, gene tal (PBPRB0059), UniProt Q6LLF0, EC 2.2.1.2
  D-sedoheptulose 7-phosphate + D-glyceraldehyde 3-phosphate = D-erythrose 4-phosphate + beta-D-fructose 6-phosphate [RHEA:17053]
  Location: Cytoplasm
  Function: Transaldolase involved in the non-oxidative phase in the pentose phosphate pathway. Catalyzes the reversible conversion of sedoheptulose-7-phosphate and D-glyceraldehyde 3-phosphate into erythrose-4-phosphate and beta-D-fructose 6-phosphate. Transaldolase is important for the balance of metabolites in the pentose-phosphate pathway.
  Evidence for the pathway: by sequence model
